(3S)-3-hydroxy-D-aspartate dehydratase
EC 4.2.1.184
Also called: bhcB (gene name)

[Reactions in KEGG]
* D-erythro-3-Hydroxyaspartate <=> Iminoaspartate + H2O (R13464)

[Orthologs]
* (3S)-3-hydroxy-D-aspartate dehydratase (bhcB, K28180)
